Organism: Escherichia coli K-12 MG1655
EC: 3.1.2.-, 3.5.1.-, 3.5.1.124
General function: response to UV

Gene Ontology:
Function: hydrolase activity, acting on glycosyl bonds; identical protein binding; response to heat; response to oxidative stress; response to pH; response to UV

Protein: Protein YhbO (yhbO, b3153, UniProt P45470)